N-linked tetrasaccharide sulfotransferase
KEGG ortholog K29117
Symbol: agl30
EC: 2.8.2.-
